cobinamide adenosyltransferase / cobalamin adenosyltransferase (Cob(I)yrinic acid a,c-diamide adenosyltransferase, btuR, UniProt P0A9H5)

Organism: Escherichia coli K-12
EC: 2.5.1.17

Function:
Involved in ATP binding. Required for both de novo synthesis of the corrin ring for the assimilation of exogenous corrinoids. Participates in the adenosylation of a variety of incomplete and complete corrinoids.

Reactions catalysed:
Cobinamide + Adenosine triphosphate => Adenosyl cobinamide + Triphosphate
Cobalamin + Adenosine triphosphate => coenzyme B12 + PPPi
Adenosine triphosphate + Cobalamin => Triphosphate + Adenosylcobalamin